Pathway figure: Re-Discovery of Pyrimidine Salvage as Target in Cancer Therapy
Paper: Re-Discovery of Pyrimidine Salvage as Target in Cancer Therapy. Melanie Walter, et al. Cells. 2022 Feb;11(4):739. PMC8870348, F3
Automatic matches of the figure's words to Homo sapiens gene names (unchecked): DCC, DHODH, TK2, NDP, DCK, SAMHD1
Automatic matches of the figure's words to Mus musculus gene names (unchecked): Dcc, Dhodh, Tk2, Tk1, Ndp, Dck, Samhd1

Caption: Principles of co-targeting pyrimidine de novo synthesis and salvage pathways. (A) Simultaneous targeting of pyrimidine uptake with dipyridamole and DHODH with brequinar. (B) Targeting of both, RNR via allosteric inhibition with TTP synthesized via dT addition, and dCK with DI-39. (C) RNR inhibition with gemcitabine or hydroxyurea results in non-allosteric inhibition of the ara-CTPase SAMHD1 leading to an increase in ara-CTP DNA incorporation. (D) CTPS inhibition with cyclopentenyl cytosine (CPEC) leads to an increase in dCK activity followed by increased ara-CTP DNA incorporation. (E) dTTP synthesis inhibition via co-targeting of TS with 5-fluorouracil (5-FU) or pemetrexed and siRNA knockdown of TK1/2. (F) Chemical structures of CPEC (1), hydroxyurea (2), and pemetrexed (3). Solid arrows represent direct steps in the pathway. Dashed arrows display multiple steps leading to metabolite synthesis. Created with BioRender.com (accessed on 20 January 2022).
